UROS: pathway-derived functional interactions
Reactome functional interaction network. Organism: Homo sapiens.

UROS is acted on by [expression control] NFIC, POU2F1.
UROS is functionally linked, without direction, to [same reaction] ALAS1, CPOX, HMBS, UROD.